(Gal)3 (GlcNAc)6 (Man)3
KEGG glycan G04201

Properties
Mass: 2210
Composition: (Gal)3 (GlcNAc)6 (Man)3

Cross-references
CCSD
GlyTouCan: G73308YY
JCGGDB: JCGG-STR010770
